# tRNA(Thr)
Type: small molecule
Organism: Homo sapiens
Identifier: CHEBI:29180

Curated causal relations that act on it:
- Nucleolar ribonuclease P complex (complex: RPP25, RPP40, POP7, RPP14, POP4, RPP38, RPP30, RPP21, POP1, POP5) up-regulates the quantity of tRNA(Thr) (small molecule) by chemical modification.
  Evidence (PMID 30454648; Homo sapiens): Ribonuclease (RNase) P is a ubiquitous ribozyme that cleaves the 5' leader from precursor tRNAs. Here, we report cryo-electron microscopy structures of the human nuclear RNase P alone and in complex with tRNAVal. Human RNase P is a large ribonucleoprotein complex that contains 10 protein components and one catalytic RNA.
- RNA Polymerase III (complex: POLR3A, POLR1C, POLR3G, CRCP, POLR3D, POLR1D, POLR2E, POLR2H, POLR2K, POLR2F, POLR2L, POLR3C, POLR3F, POLR3E, POLR3B, POLR3K, POLR3H) up-regulates the quantity of tRNA(Thr) (small molecule) by chemical modification.
  Evidence (PMID 27911719; Homo sapiens): RNAPIII is specialized for transcription of short, abundant nonprotein-coding RNA transcripts. In addition to all tRNAs, RNAPIII transcribes the 5S rRNA and other essential RNAs, including the U6 small nuclear RNA (snRNA), the snR52 small nucleolar RNA and the RNA components of the signal recognition particle (SRP1) and RNase P (RPR1)
- TARS1 (Threonine--tRNA ligase 1, cytoplasmic) down-regulates the quantity of tRNA(Thr) (small molecule) by chemical modification.
  Evidence (PMID 25824639; Homo sapiens): Here we show, using X-ray crystal structures and functional analyses, that a single molecule of borrelidin simultaneously occupies four distinct subsites within the catalytic domain of bacterial and human ThrRSs. These include the three substrate-binding sites for amino acid, ATP and tRNA associated with aminoacylation, and a fourth 'orthogonal' subsite created as a consequence of binding.